MNXR105417: Hexadecanoyl-l-carnitine:carnitine antiport (Cytosol to mitochondira)

Reaction: (R)-carnitine (MNXM1105737) [side 1] + O-hexadecanoyl-(R)-carnitine (MNXM730425) [side 2] = (R)-carnitine (MNXM1105737) [side 2] + O-hexadecanoyl-(R)-carnitine (MNXM730425) [side 1]
Mass and charge balanced. Transport between compartments.

The same reaction in each source database:
- BiGG CARN160t_m (Hexadecanoyl-l-carnitine:carnitine antiport (Cytosol to mitochondira)): L-Carnitine [cytosol] + L-Palmitoylcarnitine [mitochondrion] = L-Carnitine [mitochondrion] + L-Palmitoylcarnitine [cytosol]
- BiGG r0998 (Facilitated diffusion): L-Palmitoylcarnitine [cytosol] + L-Carnitine [endoplasmic reticulum] = L-Carnitine [cytosol] + L-Palmitoylcarnitine [endoplasmic reticulum]
- BiGG r0999 (Facilitated diffusion): L-Carnitine [peroxisome] + L-Palmitoylcarnitine [cytosol] = L-Carnitine [cytosol] + L-Palmitoylcarnitine [peroxisome]
- Rhea 49916: O-hexadecanoyl-(R)-carnitine(in) + (R)-carnitine(out) = O-hexadecanoyl-(R)-carnitine(out) + (R)-carnitine(in)
